GDP-2,4-diacetamido-2,4,6-trideoxy-alpha-D-glucopyranose (cpd23761) in ModelSEED biochemistry

formula C20H29N7O15P2, charge -2, mass 671.0; SMILES CC(=O)N[C@H]1[C@@H](OP(=O)([O-])OP(=O)([O-])OC[C@H]2O[C@@H](n3cnc4c(=O)[nH]c(N)nc43)[C@H](O)[C@@H]2O)O[C@H](C)[C@@H](NC(C)=O)[C@@H]1O; InChIKey UFDVBOLRIAJRHF-ZSSIDFSASA-L

Synonyms: GDP-2,4-diacetamido-2,4,6-trideoxy-alpha-D-glucopyranose(2-); GDP-N,N'-diacetylbacillosamine

MetaCyc CPD-13164; ChEBI 86016

Formed in:
- Acetyl-CoA + GDP-4-amino-4,6-dideoxy-alpha-D-N-acetylglucosamine <=> CoA + H+ + GDP-2,4-diacetamido-2,4,6-trideoxy-alpha-D-glucopyranose (rxn22645)
Consumed in:
- H2O + GDP-2,4-diacetamido-2,4,6-trideoxy-alpha-D-glucopyranose => GDP + H+ + 2,4-diacetamido-2,4,6-trideoxy-D-mannopyranose (rxn22646, EC 3.2.1.-)